MNXR131787: reaction in the MetaNetX namespace

Reaction: UDP-N-acetylgalactosamine + N-Acetylglucosamine-beta-benzyl = UDP + N-Acetylgalactosamine-beta(1-3)-N-acetylglucosamine-O-benzyl
Not balanced or not checked.
EC numbers: 2.4.1

The same reaction in each source database:
- SABIO-RK 13146: UDP-N-acetylgalactosamine + N-Acetylglucosamine-beta-benzyl = UDP + N-Acetylgalactosamine-beta(1-3)-N-acetylglucosamine-O-benzyl
